hsa-miR-5787
Mus musculus, miRTarBase

Content: experimentally tested microRNA to target interactions; genes are those of the organism named

Weak evidence from HITS-CLIP聽, PMID 24038734 (1):
Igfbp4
